Reaction: dihydrolipoamide:NAD+ oxidoreductase
KEGG reaction R01698

## Equation
Dihydrolipoamide + NAD+ <=> Lipoamide + NADH + H+

## Compounds
  NAD+ (C00003, C21H28N7O14P2)
  NADH (C00004, C21H29N7O14P2)
  H+ (C00080, H)
  Lipoamide (C00248, C8H15NOS2)
  Dihydrolipoamide (C00579, C8H17NOS2)

## Substrate-product pairs
  NAD+ / NADH (RC00001)
  Lipoamide / Dihydrolipoamide (RC00583)

## Enzymes
  dihydrolipoyl dehydrogenase (EC 1.8.1.4)

## Orthologs
  dihydrolipoyl dehydrogenase (DLD, lpd, K00382): human DLD; budding yeast LPD1; Arabidopsis mtLPD1, LPD1, mtLPD2, AT4G16155; E. coli lpd

## Cross-references
  RHEA: 33062
